# Daci_1890 regulon

Organism: Comamonas testosteroni KF-1
Source: RegPrecise 3
Regulator type: Transcription factor
Size: 1 genes in 1 operons
Method: comparative genomics reconstruction; positions are relative to the first gene's start codon

Regulated operons:
Operon COG697
  Site: TTCTGTACTGG-(7)-TGAATACAGTT-(6)-AACTGTGCTGT at -107 (score 11.3)
  COG697 (CtesDRAFT_0888): Permease of the drug/metabolite transporter (DMT) superfamily, COG697(RhaT)

Regulator family: GntR/MocR
Regulator locus tag: CtesDRAFT_0887
Regulog: Daci_1890 - Comamonadaceae
